NPHP4: pathway-derived functional interactions
Reactome functional interaction network. Organism: Homo sapiens.

- NPHP4 acts on [catalysis] RAB8A.
- NPHP4 is acted on by [activation] SEPTIN2.
- NPHP4 is functionally linked, without direction, to [same complex, shared input] ACTR1A, AHI1, AKAP9, ALMS1, B9D1, B9D2, C2CD3, CC2D2A, CDK1, CDK5RAP2, CEP131, CEP135, CEP152, CEP162, CEP164, CEP192, CEP250, CEP290, CEP41, CEP43, CEP57, CEP63, CEP70, CEP72, CEP76, CEP78, CEP83, CEP89, CETN2, CKAP5, CLASP1, CNTRL, CPAP, CSNK1D, CSNK1E, DCTN1, DCTN2, DCTN3, DYNC1H1, DYNC1I2, DYNLL1, FBF1, HAUS1, HAUS2, HAUS3, HAUS4, HAUS5, HAUS6, HAUS7, HAUS8, HSP90AA1, IQCB1, KIF24, LATS1, LATS2, MAPRE1, MARK4, MKS1, NDE1, NEDD1, NEK2, NINL, ODF2, OFD1, PAFAH1B1, PCM1, PCNT, PLK1, PLK4, PPP2R1A, PRKACA, PRKAR2B, RAB11A, RAB3IP, SCLT1, SDCCAG8, SFI1, SSNA1, TCTN1, TCTN2, TCTN3, TMEM216, TMEM67, TTBK2, TUBA1A, TUBA4A, TUBB, TUBB4A, TUBB4B, TUBG1, YWHAE, YWHAG.
- NPHP4 is functionally linked, without direction, to [same complex] NPHP1, RPGRIP1L.